Text mining of the figure suggests these Homo sapiens genes: CDH5, NRP1, CD47, SRC

Caption: Inactive VEGFR2. In resting endothelial cells, VEGFR2 is found in complexes with VE-cadherin and β1-integrins. This brings VEGFR2 close to DEP1 and TCPTP tyrosine phosphatases, thereby maintaining its inactive state. CD47-bound Tsp2 also prevents VEGFR2 activation. Active VEGFR2. VEGFR2 monomers dimerize after VEGF-A binding, leading to phosphorylation of tyrosine kinase domain tyrosines 1054 and 1059 and internalization into clathrin pathway in association with neuropin-1and its cytoplasmic partner synectin. Uncertainty in this function of neuropilin is indicated by Nrp1? Dimerized VEGF-A-bound VEGFR2 in endosomes signals via three key phosphotyrosine sites: Y951, 1175, and 1214.
Paper: An Inside View: VEGF Receptor Trafficking and Signaling. Michael Simons. Physiology (Bethesda). ;27(4):213-222. PMC4037811, FIGURE 1
Pathway figure: An Inside View: VEGF Receptor Trafficking and Signaling
